PARK7: pathway-derived functional interactions
Reactome functional interaction network. Organism: Homo sapiens.

PARK7 is acted on by [activation] CHMP2A, CHMP2B, CHMP3, CHMP4A, CHMP4B, CHMP4C, CHMP6, CHMP7, MVB12A, MVB12B, TSG101, UBAP1, VPS28, VPS37A, VPS37B, VPS37C, VPS37D.
PARK7 is acted on by [catalysis] PIAS2.
PARK7 is acted on by [expression control] EP300, NRF1.
PARK7 is functionally linked, without direction, to [same complex, shared input] DYNC1H1, DYNC1I1, DYNC1I2, DYNC1LI1, DYNC1LI2, DYNLL1, DYNLL2, HDAC6, HSF1, HSP90AA1, HSP90AB1, HSPA8, LAMP2, PRKN, RPS27A, SNCA, UBA52, UBB, UBC, UBE2N, UBE2V1, VCP.
PARK7 is functionally linked, without direction, to [shared input] SUMO1, UBE2I.